WRKY70 regulon
Arabidopsis thaliana, ATRM (Arabidopsis Transcriptional Regulatory Map)

Regulator gene: AT3G56400, WRKY DNA-binding protein 70

Activated targets (5):
- PR5 (AT1G75040), pathogenesis-related protein 5: PMID 18307823, 14742872
- LURP1 (AT2G14560), LURP-one-like protein (DUF567): PMID 18346188
- PR1 (AT2G14610), pathogenesis-related protein 1: PMID 18713432, 14742872
- PNP-A (AT2G18660), plant natriuretic peptide A: PMID 18307823
- BGL2 (AT3G57260), beta-1,3-glucanase 2: PMID 18307823, 14742872

Repressed targets (3):
- ATCLH1 (AT1G19670), chlorophyllase 1: PMID 16623907
- WRKY7 (AT4G24240), WRKY DNA-binding protein 7: PMID 16963526
- PDF1.2 (AT5G44420), plant defensin 1.2: PMID 16813576, 16623907, 16183832, 18316638, 14742872
